Pathway figure: Temporal proteomic analyses of human lung cells distinguish high pathogenicity influenza viruses and coronaviruses from low pathogenicity viruses
Paper: Temporal proteomic analyses of human lung cells distinguish high pathogenicity influenza viruses and coronaviruses from low pathogenicity viruses. Mahamud-ur Rashid, et al. Front Microbiol. 2022;13:994512. PMC9589293, F3
Possible Homo sapiens genes, matched automatically to the figure's text: JARID2, MYH3, WWTR1, PCDHA11, IL10RB, TIGD4, IFT22, CTCF, ABCD4, AARS1, ADGRV1, CYB5B, SPEG, CREBBP, TMEM41A, CRB1, DEF6, HMGCS1, CCR8, RNF24, DGKG, CTNNB1, MYC, CHURC1, TCF3, DPF3, POGK, CD33, FHAD1, POLR3B, TCEAL7, KIF23, ACTR3B, SRSF8, RBMXL1, APOBEC3D, LARP1B, AN
Possible Mus musculus genes, matched automatically to the figure's text: Jarid2, Myh3, Wwtr1, Pcdha11, Il10rb, Tigd4, Ift22, Ctcf, Abcd4, Aars1, Adgrv1, Cyb5b, Speg, Crebbp, Tmem41a, Crb1, Def6, Hmgcs1, Ccr8, Rnf24, Dgkg, Ctnnb1, Myc, Churc1, Mcpt1, Tcf3, Dpf3, Pogk, Cd33, Fhad1, Polr3b, Tceal7, Kif23, Actr3b, Rbmxl1, Larp1b, tor, act

Caption: Top MRC-5 pathways affected by OC43 infection at 24 hpi. Proteins and their levels of dysregulation were uploaded into Ingenuity Pathway Analysis (IPA) and top pathways constructed. (A) The “amino acid metabolism, increased albumin levels, and molecular transport” network. (B) The “cancer, hematological disease and immunological disease” network. Protein levels at 12 and 48 hpi were overlaid onto these pathways (smaller diagrams at right). Upregulated proteins depicted in red, downregulated in green, insignificantly regulated in gray, direct interactions shown with solid lines and indirect interactions depicted with dashed lines. Molecular types as indicated in key.
